Ortholog: serine/threonine transporter
KEGG ortholog K07862
Symbol: sstT

Functional classification
KEGG Orthology (KO) > Brite Hierarchies > Protein families: signaling and cellular processes > Transporters
Transporters > Other transporters > Electrochemical potential-driven transporters

Genes in model organisms
Escherichia coli K-12 MG1655: sstT
Pseudomonas aeruginosa PAO1: PA2042

Cross-references
COG: COG3633
TC: 2.A.23.4

References
Kim YM et al. Purification, reconstitution, and characterization of Na(+)/serine symporter, SstT, of Escherichia coli. J Biochem 132:71-6 (2002) PMID:12097162
